DNAAF8 (Homo sapiens): relations recorded in Comparative Toxicogenomics Database

DNAAF8 is affected by BKM120 [PMID 36139627]; N(alpha)-methyl-L-tryptophan [PMID 31054353]; butanal [PMID 26079696]; iron dichloride [PMID 35984750]; polychlorobiphenyl [PMID 21334430]; sotorasib [PMID 36139627]; trametinib [PMID 36139627].